A KEGG ortholog group

Pathways:
O-Antigen repeat unit biosynthesis (map00542)

Functional classification:
KEGG Orthology (KO) > Brite Hierarchies > Protein families: metabolism > Lipopolysaccharide biosynthesis proteins
Lipopolysaccharide biosynthesis proteins > O-antigen repeat unit

This ortholog is O111-antigen biosynthesis colitosyltransferase.
KEGG ortholog K23105
Symbol: wbdL
EC: 2.4.1.-

Cross-references:
COG: COG0463
CAZy: GT2

References:
Wang L et al. Sequencing of Escherichia coli O111 O-antigen gene cluster and identification of O111-specific genes. J Clin Microbiol 36:3182-7 (1998) PMID:9774562
